4-(5-benzo(1,3)dioxol-5-yl-4-pyridin-2-yl-1H-imidazol-2-yl)benzamide (part 66 of 119)
Homo sapiens, Comparative Toxicogenomics Database, MeSH C459179

- [NOG protein co-treated with entinostat co-treated with dorsomorphin co-treated with 4-(5-benzo(1,3)dioxol-5-yl-4-pyridin-2-yl-1H-imidazol-2-yl)benzamide] results in increased expression of MICB mRNA (PMID 27188386)
- [NOG protein co-treated with methylmercuric chloride co-treated with dorsomorphin co-treated with 4-(5-benzo(1,3)dioxol-5-yl-4-pyridin-2-yl-1H-imidazol-2-yl)benzamide] results in increased expression of MICB mRNA (PMID 27188386)
- [NOG protein co-treated with Panobinostat co-treated with dorsomorphin co-treated with 4-(5-benzo(1,3)dioxol-5-yl-4-pyridin-2-yl-1H-imidazol-2-yl)benzamide] results in increased expression of MICB mRNA (PMID 27188386)
- [NOG protein co-treated with trichostatin A co-treated with dorsomorphin co-treated with 4-(5-benzo(1,3)dioxol-5-yl-4-pyridin-2-yl-1H-imidazol-2-yl)benzamide] results in increased expression of MICB mRNA (PMID 27188386)
- [NOG protein co-treated with Valproic Acid co-treated with dorsomorphin co-treated with 4-(5-benzo(1,3)dioxol-5-yl-4-pyridin-2-yl-1H-imidazol-2-yl)benzamide] results in increased expression of MICB mRNA (PMID 27188386)
- [NOG protein co-treated with Valproic Acid co-treated with dorsomorphin co-treated with 4-(5-benzo(1,3)dioxol-5-yl-4-pyridin-2-yl-1H-imidazol-2-yl)benzamide] results in increased expression of MICOS10P1 mRNA (PMID 27188386)
- [NOG protein co-treated with trichostatin A co-treated with dorsomorphin co-treated with 4-(5-benzo(1,3)dioxol-5-yl-4-pyridin-2-yl-1H-imidazol-2-yl)benzamide] results in decreased expression of MICU3 mRNA (PMID 27188386)
- [NOG protein co-treated with Phenylmercuric Acetate co-treated with dorsomorphin co-treated with 4-(5-benzo(1,3)dioxol-5-yl-4-pyridin-2-yl-1H-imidazol-2-yl)benzamide] results in decreased expression of MID1 mRNA (PMID 27188386)
- [NOG protein co-treated with Valproic Acid co-treated with dorsomorphin co-treated with 4-(5-benzo(1,3)dioxol-5-yl-4-pyridin-2-yl-1H-imidazol-2-yl)benzamide] results in decreased expression of MID1 mRNA (PMID 27188386)
- [NOG protein co-treated with entinostat co-treated with dorsomorphin co-treated with 4-(5-benzo(1,3)dioxol-5-yl-4-pyridin-2-yl-1H-imidazol-2-yl)benzamide] results in increased expression of MID1IP1 mRNA (PMID 27188386)
- [NOG protein co-treated with Panobinostat co-treated with dorsomorphin co-treated with 4-(5-benzo(1,3)dioxol-5-yl-4-pyridin-2-yl-1H-imidazol-2-yl)benzamide] results in increased expression of MID1IP1 mRNA (PMID 27188386)
- [NOG protein co-treated with trichostatin A co-treated with dorsomorphin co-treated with 4-(5-benzo(1,3)dioxol-5-yl-4-pyridin-2-yl-1H-imidazol-2-yl)benzamide] results in increased expression of MID1IP1 mRNA (PMID 27188386)
- [NOG protein co-treated with Valproic Acid co-treated with dorsomorphin co-treated with 4-(5-benzo(1,3)dioxol-5-yl-4-pyridin-2-yl-1H-imidazol-2-yl)benzamide] results in increased expression of MID1IP1 mRNA (PMID 27188386)
- [NOG protein co-treated with Vorinostat co-treated with dorsomorphin co-treated with 4-(5-benzo(1,3)dioxol-5-yl-4-pyridin-2-yl-1H-imidazol-2-yl)benzamide] results in increased expression of MID1IP1 mRNA (PMID 27188386)
- [NOG protein co-treated with Phenylmercuric Acetate co-treated with dorsomorphin co-treated with 4-(5-benzo(1,3)dioxol-5-yl-4-pyridin-2-yl-1H-imidazol-2-yl)benzamide] results in increased expression of MIDEAS mRNA (PMID 27188386)
- [NOG protein co-treated with trichostatin A co-treated with dorsomorphin co-treated with 4-(5-benzo(1,3)dioxol-5-yl-4-pyridin-2-yl-1H-imidazol-2-yl)benzamide] results in increased expression of MIDEAS mRNA (PMID 27188386)
- [NOG protein co-treated with Valproic Acid co-treated with dorsomorphin co-treated with 4-(5-benzo(1,3)dioxol-5-yl-4-pyridin-2-yl-1H-imidazol-2-yl)benzamide] results in increased expression of MIDEAS mRNA (PMID 27188386)
- [NOG protein co-treated with trichostatin A co-treated with dorsomorphin co-treated with 4-(5-benzo(1,3)dioxol-5-yl-4-pyridin-2-yl-1H-imidazol-2-yl)benzamide] results in decreased expression of MIDN mRNA (PMID 27188386)
- [NOG protein co-treated with Valproic Acid co-treated with dorsomorphin co-treated with 4-(5-benzo(1,3)dioxol-5-yl-4-pyridin-2-yl-1H-imidazol-2-yl)benzamide] results in decreased expression of MIDN mRNA (PMID 27188386)
- [NOG protein co-treated with trichostatin A co-treated with dorsomorphin co-treated with 4-(5-benzo(1,3)dioxol-5-yl-4-pyridin-2-yl-1H-imidazol-2-yl)benzamide] results in decreased expression of MIER3 mRNA (PMID 27188386)
- [NOG protein co-treated with Valproic Acid co-treated with dorsomorphin co-treated with 4-(5-benzo(1,3)dioxol-5-yl-4-pyridin-2-yl-1H-imidazol-2-yl)benzamide] results in decreased expression of MIER3 mRNA (PMID 27188386)
- [NOG protein co-treated with mercuric bromide co-treated with dorsomorphin co-treated with 4-(5-benzo(1,3)dioxol-5-yl-4-pyridin-2-yl-1H-imidazol-2-yl)benzamide] results in decreased expression of MIF4GD mRNA (PMID 27188386)
- [NOG protein co-treated with p-Chloromercuribenzoic Acid co-treated with dorsomorphin co-treated with 4-(5-benzo(1,3)dioxol-5-yl-4-pyridin-2-yl-1H-imidazol-2-yl)benzamide] results in decreased expression of MIF4GD mRNA (PMID 27188386)
- [NOG protein co-treated with Phenylmercuric Acetate co-treated with dorsomorphin co-treated with 4-(5-benzo(1,3)dioxol-5-yl-4-pyridin-2-yl-1H-imidazol-2-yl)benzamide] results in decreased expression of MIF4GD mRNA (PMID 27188386)
- [NOG protein co-treated with Mercuric Chloride co-treated with dorsomorphin co-treated with 4-(5-benzo(1,3)dioxol-5-yl-4-pyridin-2-yl-1H-imidazol-2-yl)benzamide] results in increased expression of MIGA1 mRNA (PMID 27188386)
- [NOG protein co-treated with Phenylmercuric Acetate co-treated with dorsomorphin co-treated with 4-(5-benzo(1,3)dioxol-5-yl-4-pyridin-2-yl-1H-imidazol-2-yl)benzamide] results in increased expression of MIGA1 mRNA (PMID 27188386)
- [NOG protein co-treated with Valproic Acid co-treated with dorsomorphin co-treated with 4-(5-benzo(1,3)dioxol-5-yl-4-pyridin-2-yl-1H-imidazol-2-yl)benzamide] results in decreased expression of MIGA1 mRNA (PMID 27188386)
- [NOG protein co-treated with Valproic Acid co-treated with dorsomorphin co-treated with 4-(5-benzo(1,3)dioxol-5-yl-4-pyridin-2-yl-1H-imidazol-2-yl)benzamide] results in increased expression of MINDY3 mRNA (PMID 27188386)
- [NOG protein co-treated with Valproic Acid co-treated with dorsomorphin co-treated with 4-(5-benzo(1,3)dioxol-5-yl-4-pyridin-2-yl-1H-imidazol-2-yl)benzamide] results in increased expression of MIPEP mRNA (PMID 27188386)
- [NOG protein co-treated with Phenylmercuric Acetate co-treated with dorsomorphin co-treated with 4-(5-benzo(1,3)dioxol-5-yl-4-pyridin-2-yl-1H-imidazol-2-yl)benzamide] results in increased expression of MIR100HG mRNA (PMID 27188386)
- [NOG protein co-treated with Phenylmercuric Acetate co-treated with dorsomorphin co-treated with 4-(5-benzo(1,3)dioxol-5-yl-4-pyridin-2-yl-1H-imidazol-2-yl)benzamide] results in decreased expression of MIR101-1 mRNA (PMID 27188386)
- [NOG protein co-treated with Valproic Acid co-treated with dorsomorphin co-treated with 4-(5-benzo(1,3)dioxol-5-yl-4-pyridin-2-yl-1H-imidazol-2-yl)benzamide] results in decreased expression of MIR101-1 mRNA (PMID 27188386)
- [NOG protein co-treated with entinostat co-treated with dorsomorphin co-treated with 4-(5-benzo(1,3)dioxol-5-yl-4-pyridin-2-yl-1H-imidazol-2-yl)benzamide] results in decreased expression of MIR124-2HG mRNA (PMID 27188386)
- [NOG protein co-treated with mercuric bromide co-treated with dorsomorphin co-treated with 4-(5-benzo(1,3)dioxol-5-yl-4-pyridin-2-yl-1H-imidazol-2-yl)benzamide] results in decreased expression of MIR124-2HG mRNA (PMID 27188386)
- [NOG protein co-treated with Panobinostat co-treated with dorsomorphin co-treated with 4-(5-benzo(1,3)dioxol-5-yl-4-pyridin-2-yl-1H-imidazol-2-yl)benzamide] results in decreased expression of MIR124-2HG mRNA (PMID 27188386)
- [NOG protein co-treated with p-Chloromercuribenzoic Acid co-treated with dorsomorphin co-treated with 4-(5-benzo(1,3)dioxol-5-yl-4-pyridin-2-yl-1H-imidazol-2-yl)benzamide] results in decreased expression of MIR124-2HG mRNA (PMID 27188386)
- [NOG protein co-treated with Phenylmercuric Acetate co-treated with dorsomorphin co-treated with 4-(5-benzo(1,3)dioxol-5-yl-4-pyridin-2-yl-1H-imidazol-2-yl)benzamide] results in decreased expression of MIR124-2HG mRNA (PMID 27188386)
- [NOG protein co-treated with trichostatin A co-treated with dorsomorphin co-treated with 4-(5-benzo(1,3)dioxol-5-yl-4-pyridin-2-yl-1H-imidazol-2-yl)benzamide] results in decreased expression of MIR124-2HG mRNA (PMID 27188386)
- [NOG protein co-treated with Valproic Acid co-treated with dorsomorphin co-treated with 4-(5-benzo(1,3)dioxol-5-yl-4-pyridin-2-yl-1H-imidazol-2-yl)benzamide] results in decreased expression of MIR124-2HG mRNA (PMID 27188386)
- [NOG protein co-treated with trichostatin A co-treated with dorsomorphin co-treated with 4-(5-benzo(1,3)dioxol-5-yl-4-pyridin-2-yl-1H-imidazol-2-yl)benzamide] results in increased expression of MIR17HG mRNA (PMID 27188386)
- [NOG protein co-treated with entinostat co-treated with dorsomorphin co-treated with 4-(5-benzo(1,3)dioxol-5-yl-4-pyridin-2-yl-1H-imidazol-2-yl)benzamide] results in increased expression of MIR1915HG mRNA (PMID 27188386)
- [NOG protein co-treated with Phenylmercuric Acetate co-treated with dorsomorphin co-treated with 4-(5-benzo(1,3)dioxol-5-yl-4-pyridin-2-yl-1H-imidazol-2-yl)benzamide] results in increased expression of MIR205HG mRNA (PMID 27188386)
- [NOG protein co-treated with trichostatin A co-treated with dorsomorphin co-treated with 4-(5-benzo(1,3)dioxol-5-yl-4-pyridin-2-yl-1H-imidazol-2-yl)benzamide] results in increased expression of MIR205HG mRNA (PMID 27188386)
- [NOG protein co-treated with Phenylmercuric Acetate co-treated with dorsomorphin co-treated with 4-(5-benzo(1,3)dioxol-5-yl-4-pyridin-2-yl-1H-imidazol-2-yl)benzamide] results in increased expression of MIR21 mRNA (PMID 27188386)
- [NOG protein co-treated with Valproic Acid co-treated with dorsomorphin co-treated with 4-(5-benzo(1,3)dioxol-5-yl-4-pyridin-2-yl-1H-imidazol-2-yl)benzamide] results in increased expression of MIR21 mRNA (PMID 27188386)
- [NOG protein co-treated with mercuric bromide co-treated with dorsomorphin co-treated with 4-(5-benzo(1,3)dioxol-5-yl-4-pyridin-2-yl-1H-imidazol-2-yl)benzamide] results in decreased expression of MIR210HG mRNA (PMID 27188386)
- [NOG protein co-treated with p-Chloromercuribenzoic Acid co-treated with dorsomorphin co-treated with 4-(5-benzo(1,3)dioxol-5-yl-4-pyridin-2-yl-1H-imidazol-2-yl)benzamide] results in decreased expression of MIR210HG mRNA (PMID 27188386)
- [NOG protein co-treated with mercuric bromide co-treated with dorsomorphin co-treated with 4-(5-benzo(1,3)dioxol-5-yl-4-pyridin-2-yl-1H-imidazol-2-yl)benzamide] results in increased expression of MIR22HG mRNA (PMID 27188386)
- [NOG protein co-treated with Panobinostat co-treated with dorsomorphin co-treated with 4-(5-benzo(1,3)dioxol-5-yl-4-pyridin-2-yl-1H-imidazol-2-yl)benzamide] results in increased expression of MIR22HG mRNA (PMID 27188386)
- [NOG protein co-treated with p-Chloromercuribenzoic Acid co-treated with dorsomorphin co-treated with 4-(5-benzo(1,3)dioxol-5-yl-4-pyridin-2-yl-1H-imidazol-2-yl)benzamide] results in increased expression of MIR22HG mRNA (PMID 27188386)
- [NOG protein co-treated with Phenylmercuric Acetate co-treated with dorsomorphin co-treated with 4-(5-benzo(1,3)dioxol-5-yl-4-pyridin-2-yl-1H-imidazol-2-yl)benzamide] results in increased expression of MIR22HG mRNA (PMID 27188386)
- [NOG protein co-treated with trichostatin A co-treated with dorsomorphin co-treated with 4-(5-benzo(1,3)dioxol-5-yl-4-pyridin-2-yl-1H-imidazol-2-yl)benzamide] results in increased expression of MIR22HG mRNA (PMID 27188386)
- [NOG protein co-treated with Valproic Acid co-treated with dorsomorphin co-treated with 4-(5-benzo(1,3)dioxol-5-yl-4-pyridin-2-yl-1H-imidazol-2-yl)benzamide] results in increased expression of MIR22HG mRNA (PMID 27188386)
- [NOG protein co-treated with Phenylmercuric Acetate co-treated with dorsomorphin co-treated with 4-(5-benzo(1,3)dioxol-5-yl-4-pyridin-2-yl-1H-imidazol-2-yl)benzamide] results in increased expression of MIR30C2 mRNA (PMID 27188386)
- [NOG protein co-treated with trichostatin A co-treated with dorsomorphin co-treated with 4-(5-benzo(1,3)dioxol-5-yl-4-pyridin-2-yl-1H-imidazol-2-yl)benzamide] results in increased expression of MIR30C2 mRNA (PMID 27188386)
- [NOG protein co-treated with Valproic Acid co-treated with dorsomorphin co-treated with 4-(5-benzo(1,3)dioxol-5-yl-4-pyridin-2-yl-1H-imidazol-2-yl)benzamide] results in increased expression of MIR30C2 mRNA (PMID 27188386)
- [NOG protein co-treated with Vorinostat co-treated with dorsomorphin co-treated with 4-(5-benzo(1,3)dioxol-5-yl-4-pyridin-2-yl-1H-imidazol-2-yl)benzamide] results in increased expression of MIR30C2 mRNA (PMID 27188386)
- [NOG protein co-treated with Phenylmercuric Acetate co-treated with dorsomorphin co-treated with 4-(5-benzo(1,3)dioxol-5-yl-4-pyridin-2-yl-1H-imidazol-2-yl)benzamide] results in increased expression of MIR31HG mRNA (PMID 27188386)
- [NOG protein co-treated with p-Chloromercuribenzoic Acid co-treated with dorsomorphin co-treated with 4-(5-benzo(1,3)dioxol-5-yl-4-pyridin-2-yl-1H-imidazol-2-yl)benzamide] results in increased expression of MIR34A mRNA (PMID 27188386)
- [NOG protein co-treated with Valproic Acid co-treated with dorsomorphin co-treated with 4-(5-benzo(1,3)dioxol-5-yl-4-pyridin-2-yl-1H-imidazol-2-yl)benzamide] results in increased expression of MIR503HG mRNA (PMID 27188386)
- [NOG protein co-treated with p-Chloromercuribenzoic Acid co-treated with dorsomorphin co-treated with 4-(5-benzo(1,3)dioxol-5-yl-4-pyridin-2-yl-1H-imidazol-2-yl)benzamide] results in increased expression of MIR570HG mRNA (PMID 27188386)
- [NOG protein co-treated with Phenylmercuric Acetate co-treated with dorsomorphin co-treated with 4-(5-benzo(1,3)dioxol-5-yl-4-pyridin-2-yl-1H-imidazol-2-yl)benzamide] results in decreased expression of MIR600HG mRNA (PMID 27188386)
- 4-(5-benzo(1,3)dioxol-5-yl-4-pyridin-2-yl-1H-imidazol-2-yl)benzamide inhibits the reaction [TGFB1 protein results in increased expression of MIR942 mRNA] (PMID 30097701)
- [NOG protein co-treated with Phenylmercuric Acetate co-treated with dorsomorphin co-treated with 4-(5-benzo(1,3)dioxol-5-yl-4-pyridin-2-yl-1H-imidazol-2-yl)benzamide] results in decreased expression of MIS18A mRNA (PMID 27188386)
- [NOG protein co-treated with Phenylmercuric Acetate co-treated with dorsomorphin co-treated with 4-(5-benzo(1,3)dioxol-5-yl-4-pyridin-2-yl-1H-imidazol-2-yl)benzamide] results in decreased expression of MIS18BP1 mRNA (PMID 27188386)
- [NOG protein co-treated with trichostatin A co-treated with dorsomorphin co-treated with 4-(5-benzo(1,3)dioxol-5-yl-4-pyridin-2-yl-1H-imidazol-2-yl)benzamide] results in decreased expression of MIS18BP1 mRNA (PMID 27188386)
- [NOG protein co-treated with mercuric bromide co-treated with dorsomorphin co-treated with 4-(5-benzo(1,3)dioxol-5-yl-4-pyridin-2-yl-1H-imidazol-2-yl)benzamide] results in increased expression of MITF mRNA (PMID 27188386)
- [NOG protein co-treated with Phenylmercuric Acetate co-treated with dorsomorphin co-treated with 4-(5-benzo(1,3)dioxol-5-yl-4-pyridin-2-yl-1H-imidazol-2-yl)benzamide] results in increased expression of MITF mRNA (PMID 27188386)
- [NOG protein co-treated with trichostatin A co-treated with dorsomorphin co-treated with 4-(5-benzo(1,3)dioxol-5-yl-4-pyridin-2-yl-1H-imidazol-2-yl)benzamide] results in increased expression of MITF mRNA (PMID 27188386)
- [NOG protein co-treated with Valproic Acid co-treated with dorsomorphin co-treated with 4-(5-benzo(1,3)dioxol-5-yl-4-pyridin-2-yl-1H-imidazol-2-yl)benzamide] results in increased expression of MITF mRNA (PMID 27188386)
- [NOG protein co-treated with Vorinostat co-treated with dorsomorphin co-treated with 4-(5-benzo(1,3)dioxol-5-yl-4-pyridin-2-yl-1H-imidazol-2-yl)benzamide] results in increased expression of MITF mRNA (PMID 27188386)
- [NOG protein co-treated with methylmercuric chloride co-treated with dorsomorphin co-treated with 4-(5-benzo(1,3)dioxol-5-yl-4-pyridin-2-yl-1H-imidazol-2-yl)benzamide] results in increased expression of MKI67 mRNA (PMID 27188386)
- [NOG protein co-treated with Vorinostat co-treated with dorsomorphin co-treated with 4-(5-benzo(1,3)dioxol-5-yl-4-pyridin-2-yl-1H-imidazol-2-yl)benzamide] results in decreased expression of MKI67 mRNA (PMID 27188386)
- [NOG protein co-treated with methylmercuric chloride co-treated with dorsomorphin co-treated with 4-(5-benzo(1,3)dioxol-5-yl-4-pyridin-2-yl-1H-imidazol-2-yl)benzamide] results in decreased expression of MKLN1 mRNA (PMID 27188386)
- [NOG protein co-treated with p-Chloromercuribenzoic Acid co-treated with dorsomorphin co-treated with 4-(5-benzo(1,3)dioxol-5-yl-4-pyridin-2-yl-1H-imidazol-2-yl)benzamide] results in decreased expression of MKLN1 mRNA (PMID 27188386)
- [NOG protein co-treated with trichostatin A co-treated with dorsomorphin co-treated with 4-(5-benzo(1,3)dioxol-5-yl-4-pyridin-2-yl-1H-imidazol-2-yl)benzamide] results in increased expression of MKLN1 mRNA (PMID 27188386)
- [NOG protein co-treated with trichostatin A co-treated with dorsomorphin co-treated with 4-(5-benzo(1,3)dioxol-5-yl-4-pyridin-2-yl-1H-imidazol-2-yl)benzamide] results in decreased expression of MKRN1 mRNA (PMID 27188386)
- [NOG protein co-treated with Phenylmercuric Acetate co-treated with dorsomorphin co-treated with 4-(5-benzo(1,3)dioxol-5-yl-4-pyridin-2-yl-1H-imidazol-2-yl)benzamide] results in decreased expression of MLF1 mRNA (PMID 27188386)
- [NOG protein co-treated with entinostat co-treated with dorsomorphin co-treated with 4-(5-benzo(1,3)dioxol-5-yl-4-pyridin-2-yl-1H-imidazol-2-yl)benzamide] results in increased expression of MLKL mRNA (PMID 27188386)
- [NOG protein co-treated with Valproic Acid co-treated with dorsomorphin co-treated with 4-(5-benzo(1,3)dioxol-5-yl-4-pyridin-2-yl-1H-imidazol-2-yl)benzamide] results in increased expression of MLKL mRNA (PMID 27188386)
- [NOG protein co-treated with Phenylmercuric Acetate co-treated with dorsomorphin co-treated with 4-(5-benzo(1,3)dioxol-5-yl-4-pyridin-2-yl-1H-imidazol-2-yl)benzamide] results in decreased expression of MLLT10 mRNA (PMID 27188386)
- [NOG protein co-treated with Valproic Acid co-treated with dorsomorphin co-treated with 4-(5-benzo(1,3)dioxol-5-yl-4-pyridin-2-yl-1H-imidazol-2-yl)benzamide] affects the expression of MLLT10 mRNA (PMID 27188386)
- [NOG protein co-treated with Phenylmercuric Acetate co-treated with dorsomorphin co-treated with 4-(5-benzo(1,3)dioxol-5-yl-4-pyridin-2-yl-1H-imidazol-2-yl)benzamide] results in increased expression of MLLT11 mRNA (PMID 27188386)
- [NOG protein co-treated with Valproic Acid co-treated with dorsomorphin co-treated with 4-(5-benzo(1,3)dioxol-5-yl-4-pyridin-2-yl-1H-imidazol-2-yl)benzamide] results in increased expression of MLLT3 mRNA (PMID 27188386)
- [NOG protein co-treated with Valproic Acid co-treated with dorsomorphin co-treated with 4-(5-benzo(1,3)dioxol-5-yl-4-pyridin-2-yl-1H-imidazol-2-yl)benzamide] results in decreased expression of MLLT6 mRNA (PMID 27188386)
- [NOG protein co-treated with Phenylmercuric Acetate co-treated with dorsomorphin co-treated with 4-(5-benzo(1,3)dioxol-5-yl-4-pyridin-2-yl-1H-imidazol-2-yl)benzamide] results in increased expression of MLPH mRNA (PMID 27188386)
- [NOG protein co-treated with entinostat co-treated with dorsomorphin co-treated with 4-(5-benzo(1,3)dioxol-5-yl-4-pyridin-2-yl-1H-imidazol-2-yl)benzamide] results in increased expression of MLXIPL mRNA (PMID 27188386)
- [NOG protein co-treated with entinostat co-treated with dorsomorphin co-treated with 4-(5-benzo(1,3)dioxol-5-yl-4-pyridin-2-yl-1H-imidazol-2-yl)benzamide] results in decreased expression of MMAA mRNA (PMID 27188386)
- [NOG protein co-treated with mercuric bromide co-treated with dorsomorphin co-treated with 4-(5-benzo(1,3)dioxol-5-yl-4-pyridin-2-yl-1H-imidazol-2-yl)benzamide] results in decreased expression of MMAB mRNA (PMID 27188386)
- [NOG protein co-treated with p-Chloromercuribenzoic Acid co-treated with dorsomorphin co-treated with 4-(5-benzo(1,3)dioxol-5-yl-4-pyridin-2-yl-1H-imidazol-2-yl)benzamide] results in decreased expression of MMAB mRNA (PMID 27188386)
- [NOG protein co-treated with Phenylmercuric Acetate co-treated with dorsomorphin co-treated with 4-(5-benzo(1,3)dioxol-5-yl-4-pyridin-2-yl-1H-imidazol-2-yl)benzamide] results in decreased expression of MMAB mRNA (PMID 27188386)
- [NOG protein co-treated with Phenylmercuric Acetate co-treated with dorsomorphin co-treated with 4-(5-benzo(1,3)dioxol-5-yl-4-pyridin-2-yl-1H-imidazol-2-yl)benzamide] results in decreased expression of MMD mRNA (PMID 27188386)
- [NOG protein co-treated with entinostat co-treated with dorsomorphin co-treated with 4-(5-benzo(1,3)dioxol-5-yl-4-pyridin-2-yl-1H-imidazol-2-yl)benzamide] results in increased expression of MME mRNA (PMID 27188386)
- [NOG protein co-treated with Phenylmercuric Acetate co-treated with dorsomorphin co-treated with 4-(5-benzo(1,3)dioxol-5-yl-4-pyridin-2-yl-1H-imidazol-2-yl)benzamide] results in increased expression of MME mRNA (PMID 27188386)
- [NOG protein co-treated with Valproic Acid co-treated with dorsomorphin co-treated with 4-(5-benzo(1,3)dioxol-5-yl-4-pyridin-2-yl-1H-imidazol-2-yl)benzamide] results in increased expression of MME mRNA (PMID 27188386)
- [NOG protein co-treated with mercuric bromide co-treated with dorsomorphin co-treated with 4-(5-benzo(1,3)dioxol-5-yl-4-pyridin-2-yl-1H-imidazol-2-yl)benzamide] results in increased expression of MMP14 mRNA (PMID 27188386)
- [NOG protein co-treated with Panobinostat co-treated with dorsomorphin co-treated with 4-(5-benzo(1,3)dioxol-5-yl-4-pyridin-2-yl-1H-imidazol-2-yl)benzamide] results in increased expression of MMP14 mRNA (PMID 27188386)
- [NOG protein co-treated with Phenylmercuric Acetate co-treated with dorsomorphin co-treated with 4-(5-benzo(1,3)dioxol-5-yl-4-pyridin-2-yl-1H-imidazol-2-yl)benzamide] results in increased expression of MMP14 mRNA (PMID 27188386)
- [NOG protein co-treated with Valproic Acid co-treated with dorsomorphin co-treated with 4-(5-benzo(1,3)dioxol-5-yl-4-pyridin-2-yl-1H-imidazol-2-yl)benzamide] results in increased expression of MMP14 mRNA (PMID 27188386)
- [NOG protein co-treated with Vorinostat co-treated with dorsomorphin co-treated with 4-(5-benzo(1,3)dioxol-5-yl-4-pyridin-2-yl-1H-imidazol-2-yl)benzamide] results in increased expression of MMP14 mRNA (PMID 27188386)
- [NOG protein co-treated with entinostat co-treated with dorsomorphin co-treated with 4-(5-benzo(1,3)dioxol-5-yl-4-pyridin-2-yl-1H-imidazol-2-yl)benzamide] results in decreased expression of MMP16 mRNA (PMID 27188386)
- [NOG protein co-treated with Phenylmercuric Acetate co-treated with dorsomorphin co-treated with 4-(5-benzo(1,3)dioxol-5-yl-4-pyridin-2-yl-1H-imidazol-2-yl)benzamide] results in decreased expression of MMP16 mRNA (PMID 27188386)
- [NOG protein co-treated with trichostatin A co-treated with dorsomorphin co-treated with 4-(5-benzo(1,3)dioxol-5-yl-4-pyridin-2-yl-1H-imidazol-2-yl)benzamide] results in increased expression of MMP16 mRNA (PMID 27188386)
- 4-(5-benzo(1,3)dioxol-5-yl-4-pyridin-2-yl-1H-imidazol-2-yl)benzamide inhibits the reaction [Cadmium Chloride results in increased expression of MMP2 protein] (PMID 38396353)
- 4-(5-benzo(1,3)dioxol-5-yl-4-pyridin-2-yl-1H-imidazol-2-yl)benzamide inhibits the reaction [TGFB1 protein results in increased expression of MMP2 protein] (PMID 30609689)
- [NOG protein co-treated with Phenylmercuric Acetate co-treated with dorsomorphin co-treated with 4-(5-benzo(1,3)dioxol-5-yl-4-pyridin-2-yl-1H-imidazol-2-yl)benzamide] results in increased expression of MMP2 mRNA (PMID 27188386)
- [NOG protein co-treated with trichostatin A co-treated with dorsomorphin co-treated with 4-(5-benzo(1,3)dioxol-5-yl-4-pyridin-2-yl-1H-imidazol-2-yl)benzamide] results in increased expression of MMP2 mRNA (PMID 27188386)
- [NOG protein co-treated with Valproic Acid co-treated with dorsomorphin co-treated with 4-(5-benzo(1,3)dioxol-5-yl-4-pyridin-2-yl-1H-imidazol-2-yl)benzamide] results in increased expression of MMP2 mRNA (PMID 27188386)
- [NOG protein co-treated with entinostat co-treated with dorsomorphin co-treated with 4-(5-benzo(1,3)dioxol-5-yl-4-pyridin-2-yl-1H-imidazol-2-yl)benzamide] results in increased expression of MMP25 mRNA (PMID 27188386)
- 4-(5-benzo(1,3)dioxol-5-yl-4-pyridin-2-yl-1H-imidazol-2-yl)benzamide inhibits the reaction [Cadmium Chloride results in increased expression of MMP9 protein] (PMID 38396353)
- [NOG protein co-treated with Phenylmercuric Acetate co-treated with dorsomorphin co-treated with 4-(5-benzo(1,3)dioxol-5-yl-4-pyridin-2-yl-1H-imidazol-2-yl)benzamide] results in increased expression of MMRN1 mRNA (PMID 27188386)
- [NOG protein co-treated with trichostatin A co-treated with dorsomorphin co-treated with 4-(5-benzo(1,3)dioxol-5-yl-4-pyridin-2-yl-1H-imidazol-2-yl)benzamide] results in increased expression of MMRN1 mRNA (PMID 27188386)
- [NOG protein co-treated with Valproic Acid co-treated with dorsomorphin co-treated with 4-(5-benzo(1,3)dioxol-5-yl-4-pyridin-2-yl-1H-imidazol-2-yl)benzamide] results in increased expression of MMRN1 mRNA (PMID 27188386)
- [NOG protein co-treated with methylmercuric chloride co-treated with dorsomorphin co-treated with 4-(5-benzo(1,3)dioxol-5-yl-4-pyridin-2-yl-1H-imidazol-2-yl)benzamide] results in increased expression of MN1 mRNA (PMID 27188386)
- [NOG protein co-treated with Valproic Acid co-treated with dorsomorphin co-treated with 4-(5-benzo(1,3)dioxol-5-yl-4-pyridin-2-yl-1H-imidazol-2-yl)benzamide] results in increased expression of MN1 mRNA (PMID 27188386)
- [NOG protein co-treated with Phenylmercuric Acetate co-treated with dorsomorphin co-treated with 4-(5-benzo(1,3)dioxol-5-yl-4-pyridin-2-yl-1H-imidazol-2-yl)benzamide] results in decreased expression of MND1 mRNA (PMID 27188386)
- [NOG protein co-treated with trichostatin A co-treated with dorsomorphin co-treated with 4-(5-benzo(1,3)dioxol-5-yl-4-pyridin-2-yl-1H-imidazol-2-yl)benzamide] results in decreased expression of MND1 mRNA (PMID 27188386)
- [NOG protein co-treated with entinostat co-treated with dorsomorphin co-treated with 4-(5-benzo(1,3)dioxol-5-yl-4-pyridin-2-yl-1H-imidazol-2-yl)benzamide] results in increased expression of MNS1 mRNA (PMID 27188386)
- [NOG protein co-treated with trichostatin A co-treated with dorsomorphin co-treated with 4-(5-benzo(1,3)dioxol-5-yl-4-pyridin-2-yl-1H-imidazol-2-yl)benzamide] results in increased expression of MNS1 mRNA (PMID 27188386)
- [NOG protein co-treated with Valproic Acid co-treated with dorsomorphin co-treated with 4-(5-benzo(1,3)dioxol-5-yl-4-pyridin-2-yl-1H-imidazol-2-yl)benzamide] results in increased expression of MNS1 mRNA (PMID 27188386)
- [NOG protein co-treated with Vorinostat co-treated with dorsomorphin co-treated with 4-(5-benzo(1,3)dioxol-5-yl-4-pyridin-2-yl-1H-imidazol-2-yl)benzamide] results in increased expression of MNS1 mRNA (PMID 27188386)
- [NOG protein co-treated with mercuric bromide co-treated with dorsomorphin co-treated with 4-(5-benzo(1,3)dioxol-5-yl-4-pyridin-2-yl-1H-imidazol-2-yl)benzamide] results in increased expression of MNX1 mRNA (PMID 27188386)
- [NOG protein co-treated with Panobinostat co-treated with dorsomorphin co-treated with 4-(5-benzo(1,3)dioxol-5-yl-4-pyridin-2-yl-1H-imidazol-2-yl)benzamide] results in increased expression of MNX1 mRNA (PMID 27188386)
- [NOG protein co-treated with p-Chloromercuribenzoic Acid co-treated with dorsomorphin co-treated with 4-(5-benzo(1,3)dioxol-5-yl-4-pyridin-2-yl-1H-imidazol-2-yl)benzamide] results in increased expression of MNX1 mRNA (PMID 27188386)
- [NOG protein co-treated with Valproic Acid co-treated with dorsomorphin co-treated with 4-(5-benzo(1,3)dioxol-5-yl-4-pyridin-2-yl-1H-imidazol-2-yl)benzamide] results in increased expression of MNX1 mRNA (PMID 27188386)
- [NOG protein co-treated with trichostatin A co-treated with dorsomorphin co-treated with 4-(5-benzo(1,3)dioxol-5-yl-4-pyridin-2-yl-1H-imidazol-2-yl)benzamide] results in decreased expression of MOB1A mRNA (PMID 27188386)
- [NOG protein co-treated with entinostat co-treated with dorsomorphin co-treated with 4-(5-benzo(1,3)dioxol-5-yl-4-pyridin-2-yl-1H-imidazol-2-yl)benzamide] results in decreased expression of MOB3B mRNA (PMID 27188386)
- [NOG protein co-treated with trichostatin A co-treated with dorsomorphin co-treated with 4-(5-benzo(1,3)dioxol-5-yl-4-pyridin-2-yl-1H-imidazol-2-yl)benzamide] results in decreased expression of MOB3B mRNA (PMID 27188386)
- [NOG protein co-treated with entinostat co-treated with dorsomorphin co-treated with 4-(5-benzo(1,3)dioxol-5-yl-4-pyridin-2-yl-1H-imidazol-2-yl)benzamide] results in increased expression of MOCOS mRNA (PMID 27188386)
- [NOG protein co-treated with Phenylmercuric Acetate co-treated with dorsomorphin co-treated with 4-(5-benzo(1,3)dioxol-5-yl-4-pyridin-2-yl-1H-imidazol-2-yl)benzamide] results in increased expression of MOCOS mRNA (PMID 27188386)
- [NOG protein co-treated with Valproic Acid co-treated with dorsomorphin co-treated with 4-(5-benzo(1,3)dioxol-5-yl-4-pyridin-2-yl-1H-imidazol-2-yl)benzamide] results in increased expression of MOCOS mRNA (PMID 27188386)
- [NOG protein co-treated with Phenylmercuric Acetate co-treated with dorsomorphin co-treated with 4-(5-benzo(1,3)dioxol-5-yl-4-pyridin-2-yl-1H-imidazol-2-yl)benzamide] results in increased expression of MORC4 mRNA (PMID 27188386)
- [NOG protein co-treated with Valproic Acid co-treated with dorsomorphin co-treated with 4-(5-benzo(1,3)dioxol-5-yl-4-pyridin-2-yl-1H-imidazol-2-yl)benzamide] results in increased expression of MORC4 mRNA (PMID 27188386)
